Methyl red
KEGG compound C19459
Also called: o-Methyl red; 2-(4-Dimethylaminophenyl)diazenylbenzoate

Properties
Formula: C15H15N3O2
Exact mass: 269.1164
Mol weight: 269.30

Reactions
Anthranilate + N,N-Dimethyl-1,4-phenylenediamine + 2 NAD+ <=> Methyl red + 2 NADH + 2 H+ (R12035, EC 1.7.1.17)

Cross-references
CAS: 493-52-7
PubChem: 124490131
PDB-CCD: MRE[PDBj]
